# beta-D-Fructose 2-phosphate
KEGG compound C03267
Also called: beta-D-Fructofuranose 2-phosphate

Properties:
  Formula: C6H13O9P
  Exact mass: 260.0297
  Mol weight: 260.14

Reactions:
  beta-D-Fructose 2-phosphate + H2O <=> D-Fructose + Orthophosphate (R00872, EC 3.1.3.-)
  beta-D-Fructose 2,6-bisphosphate + H2O <=> beta-D-Fructose 2-phosphate + Orthophosphate (R02730, EC 3.1.3.54)

Pathways:
  Fructose and mannose metabolism (map00051)
  Metabolic pathways (map01100)

Cross-references:
  PubChem: 6130
  ChEBI: 12350
  J-GLOBAL: J2.741.446J
